Preguanitoxin N-oxide <=> Anatoxin a(s)
KEGG reaction R13743

[Equation]
Preguanitoxin N-oxide <=> Anatoxin a(s)

[Pathways]
* Biosynthesis of various other secondary metabolites (map00997)
* Metabolic pathways (map01100)
* Biosynthesis of secondary metabolites (map01110)

[Modules]
* Guanitoxin biosynthesis, arginine => guanitoxin (M01067)

[Orthologs]
* preguanitoxin-N-oxide kinase (gntI, K29196)
* guanitoxin biosynthesis O-methyltransferase (gntJ, K29197)

[Comment]
* two-step reaction
* unclear reaction
* kinase / methyltransferase

[References]
* Lima ST et al. Biosynthesis of Guanitoxin Enables Global Environmental Detection in Freshwater Cyanobacteria. J Am Chem Soc 144:9372-9379 (2022) PMID:35583956
